9-amino-6-chloro-2-methoxyacridine
Homo sapiens, Comparative Toxicogenomics Database, MeSH C010847

9-amino-6-chloro-2-methoxyacridine results in decreased activity of protein:
- CES1, CES2 (PMID 23123248)
